xylitol degradation

Organism: Mus musculus
Source: MouseCyc (gene list; steps from MetaCyc)

Reactions in order:
1. NAD+ + xylitol => D-xylulose + NADH + H+ (EC 1.1.1.9; D-XYLULOSE-REDUCTASE-RXN)
2. D-xylulose + ATP => H+ + D-xylulose 5-phosphate + ADP (EC 2.7.1.17; XYLULOKIN-RXN)

Genes (2): Sord, Xylb

Identifier: LARABITOLUTIL-PWY
Synonyms: L-arabitol and xylitol utilization; L-arabitol and xylitol degradation
Pathway class: Xylitol Degradation
Part of: superpathway of pentose and pentitol degradation
Linked pathways: D-xylulose 5-phosphate -> pentose phosphate pathway (non-oxidative branch) I
Expected taxonomic range: Vertebrata; Fungi; Pseudomonadota
Key reactions: xylitol dehydrogenase
